# gefR

Organism: Dictyostelium discoideum
Source: Gene Ontology annotations (dictyBase)

Targets (1):
- rasG (P15064), Ras GTPase: target of guanyl-nucleotide exchange factor activity, direct assay, PMID 17380187

Regulator gene: DDB_G0274605, Ras guanine nucleotide exchange factor
